mt-Te (MGI:MGI:102488)
Organism: Mus musculus
Type: Gene Ontology causal activity model

Annotated activities:
- mt-Te acts causally upstream of or within translational elongation [author statement supported by traceable reference: PMID 7332926]
- mt-Te has triplet codon-amino acid adaptor activity [sequence similarity: PMID 7332926]
Other statements:
- mt-Te (located in mitochondrion) [author statement supported by traceable reference: PMID 7332926]